Category: LINGO coreceptors for Nogo/p75
Organism: Homo sapiens
Source: HPMR, mainclass

Members (4):
1. LINGO1, LINGO2, LINGO3, LINGO4